Organism: Homo sapiens

Regulation collected from pathway and interaction resources:
AR (Androgen receptor) regulates transcription of [this gene product] [HTRIdb; PMID 20610535]

Target: LINC00315
Identifier: P59091
Protein name: Putative uncharacterized protein encoded by LINC00315